Pathway figure: Ca2+/Calmodulin-Dependent Protein Kinase Kinases (CaMKKs) Effects on AMP-Activated Protein Kinase (AMPK) Regulation of Chicken Sperm Functions
Paper: Ca2+/Calmodulin-Dependent Protein Kinase Kinases (CaMKKs) Effects on AMP-Activated Protein Kinase (AMPK) Regulation of Chicken Sperm Functions. Thi Mong Diep Nguyen, et al. PLoS One. 2016;11(1):e0147559. PMC4726612, F12

Caption: This schematic diagram shows potential mechanisms of calcium role through CaMKK stimulation in chicken sperm. They all activate AMPK and CaMKI, which leads to metabolic improvements, leading themselves to the control of sperm functions. Solid arrows and blocked arrows illustrate more established relationships between stimuli, signals, improved metabolic status and control of avian sperm functions. Solid black arrows indicate Ca2+/CaMKKs/AMPK signaling pathway. Dashed black arrows indicate Ca2+/CaM/CaMKKs/CaMKI signaling pathway. Curved arrows (black) indicate AMPK phosphorylation, CaMKI phosphorylation; dashed grey arrows with a question mark are used for hypotheses.
